Pathway: AMP biosynthesis via de novo pathway
Organism: Campylobacter hominis (strain ATCC BAA-381 / DSM 21671 / CCUG 45161 / LMG 19568 / NCTC 13146 / CH001A)

Class: Purine metabolism

Sub-pathway: AMP from IMP
Step 1 of 2: Adenylosuccinate synthetase, gene purA (CHAB381_1370), UniProt A7I328, EC 6.3.4.4
  IMP + L-aspartate + GTP = N(6)-(1,2-dicarboxyethyl)-AMP + GDP + phosphate + 2 H(+) [RHEA:15753]
  Cofactors: Mg(2+)
  Location: Cytoplasm
  Evidence for the pathway: by sequence model
